Regulator: SIVA1 (SIVA1 apoptosis inducing factor)
Species: Homo sapiens
Database: CollecTRI2
Regulator class: candidate transcription cofactor
Content: signed links from curated resources and from text mining of abstracts (ExTRI2); counts in brackets are statements of an increase or a decrease

Activated targets (9):
- AKT1 (AKT serine/threonine kinase 1): ExTRI2; PMID 37303491
- CASP3 (caspase 3): ExTRI2 (2 up, 0 down); PMID 19584092, 32329870
- TP53 (tumor protein p53): ExTRI2 (3 up, 3 down); PMID 25431847, 19590512, 32648086, 32329870
- CDKN2A (cyclin dependent kinase inhibitor 2A): ExTRI2 (2 up, 0 down); PMID 32648086, 35767594
- ABCC1 (ATP binding cassette subfamily C member 1 (ABCC1 blood group)): ExTRI2; PMID 37303491
- ABCB1 (ATP binding cassette subfamily B member 1): ExTRI2 (2 up, 0 down); PMID 37303491, 32626967
- MAPK8 (mitogen-activated protein kinase 8): ExTRI2 (2 up, 0 down); PMID 19584092
- PCBP1 (poly(rC) binding protein 1): ExTRI2; PMID 37303491
- TP73 (tumor protein p73): ExTRI2 (2 up, 0 down); PMID 32648086

Repressed targets (7):
- BCL2 (BCL2 apoptosis regulator): ExTRI2 (0 up, 2 down); PMID 32648086
- BCL2L1 (BCL2 like 1): ExTRI2 (0 up, 3 down); PMID 16491128, 32648086
- CFLAR (CASP8 and FADD like apoptosis regulator): ExTRI2 (0 up, 2 down); PMID 16491128
- IL2 (interleukin 2): ExTRI2 (0 up, 3 down); PMID 21955384
- MDM2 (MDM2 proto-oncogene): ExTRI2 (0 up, 2 down); PMID 32648086
- STMN1 (stathmin 1): ExTRI2 (0 up, 3 down); PMID 21768358, 25523139
- TRAF2 (TNF receptor associated factor 2): ExTRI2; PMID 19392652

Targets with no sign in the literature, given a positive sign by the database's default rules (1):
- CD27 (CD27 molecule): ExTRI2; PMID 9177220
